Reactions and enzymes of one metabolic pathway
1. sulfite + menaquinone + H2O = sulfate + menaquinol
   enzyme: sulfite dehydrogenase (quinone) (EC 1.8.5.6)
   note: natural substrates
   ids: MetaCyc RXN-15349
Gene names in square brackets are Swiss-Prot proteins with that EC number.

Pathway: sulfite oxidation V (SoeABC) (MetaCyc pathway; reactions matched in BKMS-react)